A compound

Properties
* Formula: C40H66
* Exact mass: 546.5165
* Mol weight: 546.95

Reactions
* Prephytoene diphosphate + NADPH + H+ <=> this compound + Diphosphate + NADP+ (R12280, EC 2.5.1.148)
* 2 Geranylgeranyl diphosphate + NADPH + H+ <=> this compound + 2 Diphosphate + NADP+ (R12281, EC 2.5.1.148)

This compound is Lycopaoctaene.
KEGG compound C22055

Cross-references
* CAS: 502-62-5
* PubChem: 384585115
